Organism: Salmonella gallinarum (strain 287/91 / NCTC 13346)

Sub-pathway: protein N(6)-(lipoyl)lysine from octanoyl-[acyl-carrier-protein]
Step 2 of 2: Lipoyl synthase, gene lipA (SG0637), UniProt B5R7Y1, EC 2.8.1.8
  [[Fe-S] cluster scaffold protein carrying a second [4Fe-4S](2+) cluster] + N(6)-octanoyl-L-lysyl-[protein] + 2 oxidized [2Fe-2S]-[ferredoxin] + 2 S-adenosyl-L-methionine + 4 H(+) = [[Fe-S] cluster scaffold protein] + N(6)-[(R)-dihydrolipoyl]-L-lysyl-[protein] + 4 Fe(3+) + 2 hydrogen sulfide + 2 5'-deoxyadenosine + 2 L-methionine + 2 reduced [2Fe-2S]-[ferredoxin] [RHEA:16585]
  Cofactors: [4Fe-4S] cluster
  Location: Cytoplasm
  Evidence for the pathway: by sequence model

Pathway: protein lipoylation via endogenous pathway (protein modification) in Salmonella gallinarum (strain 287/91 / NCTC 13346).
